Organism: Felis catus
EC: 3.4.11.2
Specific function: Broad specificity aminopeptidase which plays a role in the final digestion of peptides generated from hydrolysis of proteins by gastric and pancreatic proteases. Also involved in the processing of various peptides including peptide hormones, such as angiotensin III and IV, neuropeptides, and chemokines. May also be involved the cleavage of peptides bound to major histocompatibility complex class II molecules of antigen presenting cells. May have a role in angiogenesis and promote cholesterol crystallization. May have a role in amino acid transport by acting as binding partner of amino acid transporter SLC6A19 and regulating its activity (By similarity).(Microbial infection) In case of feline coronavirus (FCoV) infection, serves as a receptor for FCoV spike glycoprotein. It is as well a receptor for other serogroup I coronaviruses, like canine coronavirus (CCoV), porcine transmissible gastroenteritis virus (TGEV), and human coronavirus 229E (HCoV-229E). Also serves as a receptor for infectious bronchitis virus (IBV, Arkansas 99 serotype) in serogroup III.
Domains: Peptidase_M1 (PF01433), DUF3358 (PF11838)

## Reactions
reaction R00899 (experimental data)
R-S-Cysteinylglycine + Water = S-Substituted L-cysteine + Glycine (experimental data; R04951)

## Pathways
Glutathione metabolism (map00480); Hematopoietic cell lineage (map04640); Renin-angiotensin system (map04614)

## Associated metabolites
Prolyl

## Gene Ontology
Biological process: cell differentiation; proteolysis; regulation of blood pressure; angiogenesis; signal transduction; peptide catabolic process
Cellular component: integral to membrane; cytoplasm; plasma membrane
Molecular function: zinc ion binding; viral receptor activity; peptide binding; metalloaminopeptidase activity

## References
PMID 9634079, PMID 8970993, PMID 9782265, PMID 12417943

Protein: Aminopeptidase N (gene ANPEP, UniProt P79171, HMDBP14087); also called AP-N, fAPN, Alanyl aminopeptidase, Aminopeptidase M, Microsomal aminopeptidase, AP-M